Metabolic routes for the synthesis of linear chain B, G‐diols
Engineering New‐to‐Nature Biological Pathways for β,γ‐Alkanediol Synthesis. Haofeng Chen, et al. Adv Sci (Weinh). 2026 Apr;13(23). PMC13104072, F1

Schematic diagram of metabolic routes for the synthesis of linear chain β, γ‐diols. Synthetic pathways of hexane‐2,3‐diol and pentane‐2,3‐diol are divided into three parts: I. metabolic route for synthesis of butanal and propanal; II. Ilv2C carboligase mediated condensation of aldehyde with pyruvate to form the corresponding hydroxyketones; III. reduction of hydroxyketones to β,γ‐diols by endogenous aldo‐keto reductase (AKR) or secondary alcohol dehydrogenase (sADH). PhaA: Acetyl‐CoA acetyltransferase; PhaB: acetoacetyl‐CoA reductase; PhaJ: R‐specific crotonase; FadB: 3‐hydroxyacyl‐CoA dehydrogenase and enoyl‐CoA hydratase; Ter: trans‐enoyl‐CoA reductase; PduP: CoA‐acylating aldehyde dehydrogenase; Ilv2C: acetolactate synthase; AspC: aspartate aminotransferase; ThrA: aspartokinase I; ThrB: homoserine kinase; ThrC: threonine synthase; IlvA: threonine deaminase; Aro10: phenylpyruvate decarboxylase
